MNXR173551: R08125

Reaction: alpha-D-glucose 6-phosphate + L-lysine = N(6)-(6-phospho-D-fructosyl)-L-lysine + H2O
Mass and charge balanced.
EC numbers: 3.5.-.-

The same reaction in each source database:
- ModelSEED rxn15721 (R08125): H2O + Fructoselysine 6-phosphate = L-Lysine + alpha-D-Glucose 6-phosphate
